3-oxoacyl-CoA thiolase
KEGG reaction R13479

## Equation
3-[(3aS,4S,5R,7aS)-5-Hydroxy-7a-methyl-1-oxooctahydro-1H-inden-4-yl]-3-oxopropanoyl-CoA + CoA <=> (3aS,4S,5R,7aS)-5-Hydroxy-7a-methyl-1-oxooctahydro-1H-indene-4-carboxyl-CoA + Acetyl-CoA

## Compounds
* CoA (C00010, C21H36N7O16P3S)
* Acetyl-CoA (C00024, C23H38N7O17P3S)
* 3-[(3aS,4S,5R,7aS)-5-Hydroxy-7a-methyl-1-oxooctahydro-1H-inden-4-yl]-3-oxopropanoyl-CoA (C23006, C34H52N7O20P3S)
* (3aS,4S,5R,7aS)-5-Hydroxy-7a-methyl-1-oxooctahydro-1H-indene-4-carboxyl-CoA (C23007, C32H50N7O19P3S)

## Pathways
* Steroid degradation (map00984)
* Microbial metabolism in diverse environments (map01120)

## Enzymes
* acetyl-CoA C-acyltransferase (EC 2.3.1.16)

## Orthologs
* acetyl-CoA acyltransferase (fadA, fadI, K00632): E. coli fadI, fadA

## References
* Horinouchi M et al. Steroid Degradation in Comamonas testosteroni TA441: Identification of the Entire beta-Oxidation Cycle of the Cleaved B Ring. Appl Environ Microbiol 85:e01204-19 (2019) PMID:31375491
